IL4 (interleukin 4)
Signalling relations curated in SPIKE. Organism: Homo sapiens.

- Upstream: AP-1_I activates (+) IL4 by transcription regulation [Li-Weber 1998, PMID 9686601]
- Downstream: IL4 activates (+) IL4R by physical interaction [Zhang 2002, PMID 11786020] [Murray 2007, PMID 17312100]
- Interacts with: IL4R (Y2H) [PMID 10219247, 10850446, 17145710]; IL2RG (Y2H) [PMID 17145710]